farnesyl phosphate kinase
EC 2.7.4.32
Class: Transferases > Transferring phosphorus-containing groups > Phosphotransferases with a phosphate group as acceptor
Systematic name: CTP:(2E,6E)-farnesyl-phosphate phosphotransferase

## Reaction
- CTP + (2E,6E)-farnesyl phosphate = CDP + (2E,6E)-farnesyl diphosphate

## Reactions in KEGG
- trans,trans-Farnesyl phosphate + CTP <=> trans,trans-Farnesyl diphosphate + CDP (R09850)

## Substrates
- CTP; (2E,6E)-farnesyl phosphate

## Products
- CDP; (2E,6E)-farnesyl diphosphate

## Pathways
- Terpenoid backbone biosynthesis (map00900)
- Biosynthesis of secondary metabolites (map01110)

## Comment
- The enzyme, found in plants and animals, is specific for CTP as phosphate donor. It does not use farnesol as substrate (cf. EC 2.7.1.216, farnesol kinase).

## History
- EC 2.7.4.32 created 2017

## References
- Bentinger M et al. Phosphorylation of farnesol in rat liver microsomes: properties of farnesol kinase and farnesyl phosphate kinase. Arch Biochem Biophys 353:191-8 (1998) PMID:9606952
- Fitzpatrick AH et al. Farnesol kinase is involved in farnesol metabolism, ABA signaling and flower development in Arabidopsis. Plant J 66:1078-88 (2011) PMID:21395888
